# CRISPR-associated protein Csb3
KEGG ortholog K19133
Symbol: csb3
